Transcription factors and chelators facilitate the entry of Cd into the plant
The Effect of Cadmium on Plants in Terms of the Response of Gene Expression Level and Activity. Dagmar Moravčíková, et al. Plants (Basel). 2023 May;12(9). PMC10181241, F1

Transcription factors and chelators facilitate the entry of Cd into the plant. Upon Cd entry into the root cell cytosol, the cell activates defense mechanisms. Cd is partly removed by binding to PCs and transported to the vacuole by ABC transporters. HMAs are also involved in the transfer of Cd to vacuoles, as well as to the xylem and subsequently to other parts of the plant. In hyperaccumulators, this transfer to aerial parts takes place. These plants can detoxify or sequester Cd in their leaves. When exposed to Cd, the ROS signalling pathway is activated, involving MAPKs. This pathway, along with Ca-calmodulin, affects the expression of ERFs, MYB, WRKY, and other transcription factor genes. Cd impacts several genes within the cell, although the precise effects are not yet fully comprehended. Plant hormones, such as IAA, also affect gene expression.

Candidate Homo sapiens genes, from OCR of the figure and alias matching: ABCB6, CNTN3, DAPK3, ZGPAT, SLC11A1, MAPK1, MAPK3, MAPK11, MAPK12, MAPK13, MAPK14, MAPK8, MAPK9, MAPK10, IDUA
